Organism: Homo sapiens
Source: DisGeNet, disease

Members (61):
1. AKAP9, AQP9, AS3MT, ATXN7, CCL20, CCL3L1, CCL4, CCRL2, CD44, CD83, CRP, CXCL2, CXCL3, ERCC1, ERCC3, ERCC4, GADD45B, GOLGA4, HSPA1B, ID2, IER3, IL1A, IL1B, IL1RN, INPP5A, KCNJ2, KRT10, MINPP1, MT1A, MTHFR, N4BP2L2, NDUFB8, NR4A2, PDE4B, PELI1, PFKFB3, PIAS1, PNP, PTX3, RFX3, RGS1, RUFY3, SFPQ, SKIL, SOD2, SOX18, SRP68, SSBP1, TAF1D, TNF
2. TNFAIP6, TNIK, TP53, TRA2A, TRAPPC10, UBE2E1, USO1, USP13, ZFAND6, ZNF267, ZNF331

Category: Arsenic Encephalopathy